Scd1 (MGI:MGI:98239)
GO-CAM causal activity model. Organism: Mus musculus.

Annotated activities:
- Scd1 acts causally upstream of or within brown fat cell differentiation (results in acquisition of features of adipocyte) [PMID 18492766]
- Scd1 acts causally upstream of or within lipid homeostasis [PMID 16040962]
- Scd1 acts causally upstream of or within white fat cell differentiation (results in acquisition of features of adipocyte) [PMID 18492766]
- Scd1 acts causally upstream of or within monounsaturated fatty acid biosynthetic process [PMID 16443825]
- Scd1 acts causally upstream of or within defense response to Gram-positive bacterium (input Streptococcus pyogenes) [PMID 16040962]
- Scd1 acts causally upstream of or within response to bacterium [PMID 23012479]
- Scd1 acts causally upstream of or within defense response to Gram-positive bacterium (input Staphylococcus aureus) [PMID 16040962]
- Scd1 acts causally upstream of or within fatty acid biosynthetic process [PMID 12815040]
- Scd1 has palmitoyl-CoA 9-desaturase activity [PMID 16443825]
- Scd1 has stearoyl-CoA 9-desaturase activity [PMID 16443825]